Organism: Homo sapiens
Source: CellChatDB v2

Ligand -> receptor pairs (+ joins subunits):
- TNFSF4 -> TNFRSF4 (secreted signaling; KEGG: hsa04060)

Ligand-side genes: TNFSF4 (Tumor necrosis factor ligand superfamily member 4)
Receptor genes: TNFRSF4 (Tumor necrosis factor receptor superfamily member 4)

Signalling family: OX40 signalling